Pathway: L-arginine biosynthesis
Organism: Ajellomyces capsulatus (strain H143) (Darling's disease fungus) (Histoplasma capsulatum)

Class: Amino-acid biosynthesis

Sub-pathway: L-ornithine and N-acetyl-L-glutamate from L-glutamate and N(2)-acetyl-L-ornithine (cyclic)
Step 1 of 1: Arginine biosynthesis bifunctional protein ArgJ, mitochondrial, gene HCDG_09319, UniProt C6HSY8, EC 2.3.1.35, 2.3.1.1
  N(2)-acetyl-L-ornithine + L-glutamate = N-acetyl-L-glutamate + L-ornithine [RHEA:15349]
  L-glutamate + acetyl-CoA = N-acetyl-L-glutamate + CoA + H(+) [RHEA:24292]
  Location: Mitochondrion matrix
  Evidence for the pathway: by sequence model

Sub-pathway: N(2)-acetyl-L-ornithine from L-glutamate
Step 1 of 4: Arginine biosynthesis bifunctional protein ArgJ, mitochondrial, gene HCDG_09319, UniProt C6HSY8, EC 2.3.1.35, 2.3.1.1
  N(2)-acetyl-L-ornithine + L-glutamate = N-acetyl-L-glutamate + L-ornithine [RHEA:15349]
  L-glutamate + acetyl-CoA = N-acetyl-L-glutamate + CoA + H(+) [RHEA:24292]
  Location: Mitochondrion matrix
  Evidence for the pathway: by sequence model
